MNXR187094: mannan endo-1,6-alpha-mannosidase

Reaction: 2 16-alpha-D-Mannosyloligosaccharides = Unbranched-1-6-Mannan + H2O
Not balanced or not checked.
Compounds:
- 16-alpha-D-Mannosyloligosaccharides (MNXM468408; seedM:cpd21810), C24H41O21*, charge 0, SMILES [*]O[C@H]1O[C@H](CO[C@H]2O[C@H](CO[C@H]3O[C@H](CO[C@H]4O[C@H](CO)[C@@H](O)[C@H](O)[C@@H]4O)[C@@H](O)[C@H](O)[C@@H]3O)[C@@H](O)[C@H](O)[C@@H]2O)[C@@H](O)[C@H](O)[C@@H]1O
- Unbranched-1-6-Mannan (MNXM744305; seedM:cpd36843), C24H40O21*2, charge 0, SMILES [*]O[C@@H]1O[C@H](CO[C@@H]2O[C@H](CO[C@@H]3O[C@H](CO[C@@H]4O[C@H](CO)[C@@H](O[*])[C@H](O)[C@@H]4O)[C@@H](O)[C@H](O)[C@@H]3O)[C@@H](O)[C@H](O)[C@@H]2O)[C@@H](O)[C@H](O)[C@@H]1O
- H2O (WATER; mnx:WATER), H2O, charge 0, SMILES [H]O[H]
EC numbers: 3.2.1.101 (mannan endo-1,6-alpha-mannosidase)

The same reaction in each source database:
- ModelSEED rxn46823: H2O + Unbranched-1-6-Mannan = 2 16-alpha-D-Mannosyloligosaccharides
